Causal activity model. Organism: Mus musculus.

1. activity of Comt [mutant phenotype: PMID 18674597]
   is causally upstream of or within learning or memory [mutant phenotype: PMID 18674597]

2. activity of Comt [mutant phenotype: PMID 18674597]
   is causally upstream of or within cognition [mutant phenotype: PMID 18674597]

Gene products: Comt

Model: Comt mouse PMID:18674597